cardiolipin tetrahexadecanoyl (cpd15428) in ModelSEED biochemistry

formula C73H140O17P2, charge -2, mass 1350.0

BiGG clpn160

Formed in:
- 2 Phosphatidylglycerol dihexadecanoyl <=> Glycerol + cardiolipin tetrahexadecanoyl (rxn08229)
Consumed in:
- H2O + cardiolipin tetrahexadecanoyl <=> 1,2-dihexadecanoyl-sn-glycerol 3-phosphate + Phosphatidylglycerol dihexadecanoyl (rxn08222)